# S-adenosyl-L-methionine:4-demethylpremithramycinone O-methyltransferase
KEGG reaction R06715

Equation
4-Demethylpremithramycinone + S-Adenosyl-L-methionine <=> Premithramycinone + S-Adenosyl-L-homocysteine

Compounds
S-Adenosyl-L-methionine (C00019, C15H22N6O5S)
S-Adenosyl-L-homocysteine (C00021, C14H20N6O5S)
4-Demethylpremithramycinone (C12382, C20H16O9)
Premithramycinone (C12383, C21H18O9)

Substrate-product pairs
S-Adenosyl-L-methionine / S-Adenosyl-L-homocysteine (RC00003)
4-Demethylpremithramycinone / Premithramycinone (RC00466)

Pathways
Biosynthesis of type II polyketide products (map01057)
Metabolic pathways (map01100)
Biosynthesis of secondary metabolites (map01110)

Modules
Mithramycin biosynthesis, 4-demethylpremithramycinone => mithramycin (M00782)

Enzymes
(EC 2.1.1.-)

Orthologs
O-methyltransferase (mtmMI, K15959)

Comment
O-methyltransferase, mtmMI
